Organism: Homo sapiens
Category: Drug Action

Compounds and other labels in the diagram:
Midazolam

Pathway: Midazolam Drug Metabolism Action Pathway (SMP0143127, PW144795)